A pathway curated in 684 organisms.

Members:
- Succinate dehydrogenase hydrophobic membrane anchor subunit, 15 proteins
- Succinate dehydrogenase [ubiquinone] cytochrome b small subunit, mitochondrial, 14 proteins
- Succinate dehydrogenase cytochrome b556 subunit, 11 proteins
- Succinate dehydrogenase cytochrome b560 subunit, mitochondrial, 8 proteins
- Dihydrolipoyllysine-residue succinyltransferase component of 2-oxoglutarate dehydrogenase complex, mitochondrial (EC 2.3.1.61), 6 proteins: N(6)-[(R)-dihydrolipoyl]-L-lysyl-[protein] + succinyl-CoA = N(6)-[(R)-S(8)-succinyldihydrolipoyl]-L-lysyl-[protein] + CoA
- Succinate dehydrogenase cytochrome b560 subunit, 5 proteins
- Succinate dehydrogenase membrane anchor subunit, 3 proteins
- Succinate dehydrogenase subunit 3-1, mitochondrial, 2 proteins
- Succinate dehydrogenase subunit 3-2, mitochondrial, 2 proteins
- Succinate dehydrogenase subunit 4, mitochondrial, 2 proteins
- Succinate dehydrogenase subunit 5, mitochondrial, 2 proteins
- Succinate dehydrogenase subunit 6, mitochondrial, 2 proteins
- Putative succinate dehydrogenase [ubiquinone] cytochrome b small subunit, mitochondrial, 2 proteins
- Succinate dehydrogenase [ubiquinone] cytochrome b small subunit A, mitochondrial, 2 proteins
- Succinate dehydrogenase [ubiquinone] cytochrome b small subunit B, mitochondrial, 2 proteins
- Succinate dehydrogenase cytochrome b558 subunit, 1 protein
- 2-methylcitrate synthase 1 (EC 2.3.3.5, 2.3.3.16), 1 protein: propanoyl-CoA + oxaloacetate + H2O = (2S,3S)-2-methylcitrate + CoA + H(+); oxaloacetate + acetyl-CoA + H2O = citrate + CoA + H(+)
- 2-oxoglutarate oxidoreductase subunit KorA (EC 1.2.7.3), 1 protein: 2 oxidized [2Fe-2S]-[ferredoxin] + 2-oxoglutarate + CoA = succinyl-CoA + 2 reduced [2Fe-2S]-[ferredoxin] + CO2 + H(+)
- 2-oxoglutarate oxidoreductase subunit KorB (EC 1.2.7.3), 1 protein: 2 oxidized [2Fe-2S]-[ferredoxin] + 2-oxoglutarate + CoA = succinyl-CoA + 2 reduced [2Fe-2S]-[ferredoxin] + CO2 + H(+)
- Succinate dehydrogenase subunit 7A, mitochondrial, 1 protein
- Succinate dehydrogenase subunit 7B, mitochondrial, 1 protein
- Succinate dehydrogenase subunit 8, mitochondrial, 1 protein
- Succinate dehydrogenase cytochrome B subunit, mitochondrial, 1 protein
- Succinate dehydrogenase [ubiquinone] cytochrome b subunit, mitochondrial, 1 protein
- Succinate dehydrogenase subunit 7, mitochondrial, 1 protein
- Succinate dehydrogenase subunit 8A, mitochondrial, 1 protein
- Succinate dehydrogenase subunit 8B, mitochondrial, 1 protein

Sub-pathway: succinate from 2-oxoglutarate (transferase route)
Step 1 of 2:
- Multifunctional 2-oxoglutarate metabolism enzyme (EC 2.2.1.5, 4.1.1.71, 1.2.4.2, 2.3.1.61), 13 proteins: glyoxylate + 2-oxoglutarate + H(+) = 2-hydroxy-3-oxoadipate + CO2; 2-oxoglutarate + H(+) = succinate semialdehyde + CO2; N(6)-[(R)-lipoyl]-L-lysyl-[protein] + 2-oxoglutarate + H(+) = N(6)-[(R)-S(8)-succinyldihydrolipoyl]-L-lysyl-[protein] + CO2; N(6)-[(R)-dihydrolipoyl]-L-lysyl-[protein] + succinyl-CoA = N(6)-[(R)-S(8)-succinyldihydrolipoyl]-L-lysyl-[protein] + CoA

Sub-pathway: succinyl-CoA from 2-oxoglutarate (dehydrogenase route)
Step 1 of 1:
- Multifunctional 2-oxoglutarate metabolism enzyme (EC 2.2.1.5, 4.1.1.71, 1.2.4.2, 2.3.1.61), 13 proteins: glyoxylate + 2-oxoglutarate + H(+) = 2-hydroxy-3-oxoadipate + CO2; 2-oxoglutarate + H(+) = succinate semialdehyde + CO2; N(6)-[(R)-lipoyl]-L-lysyl-[protein] + 2-oxoglutarate + H(+) = N(6)-[(R)-S(8)-succinyldihydrolipoyl]-L-lysyl-[protein] + CO2; N(6)-[(R)-dihydrolipoyl]-L-lysyl-[protein] + succinyl-CoA = N(6)-[(R)-S(8)-succinyldihydrolipoyl]-L-lysyl-[protein] + CoA
- Dihydrolipoyl dehydrogenase (EC 1.8.1.4), 1 protein: N(6)-[(R)-dihydrolipoyl]-L-lysyl-[protein] + NAD(+) = N(6)-[(R)-lipoyl]-L-lysyl-[protein] + NADH + H(+)
- 2-oxoglutarate dehydrogenase E1/E2 component (EC 1.2.4.2, 2.3.1.61), 1 protein: N(6)-[(R)-lipoyl]-L-lysyl-[protein] + 2-oxoglutarate + H(+) = N(6)-[(R)-S(8)-succinyldihydrolipoyl]-L-lysyl-[protein] + CO2; N(6)-[(R)-dihydrolipoyl]-L-lysyl-[protein] + succinyl-CoA = N(6)-[(R)-S(8)-succinyldihydrolipoyl]-L-lysyl-[protein] + CoA

Sub-pathway: succinate from succinyl-CoA (ligase route)
Step 1 of 1:
- Succinate--CoA ligase [ADP-forming] subunit beta (EC 6.2.1.5), 512 proteins: succinate + ATP + CoA = succinyl-CoA + ADP + phosphate; GTP + succinate + CoA = succinyl-CoA + GDP + phosphate
- Succinate--CoA ligase [ADP-forming] subunit alpha (EC 6.2.1.5), 27 proteins: succinate + ATP + CoA = succinyl-CoA + ADP + phosphate; GTP + succinate + CoA = succinyl-CoA + GDP + phosphate
- Succinate--CoA ligase [ADP-forming] subunit beta, mitochondrial (EC 6.2.1.5), 8 proteins: succinate + ATP + CoA = succinyl-CoA + ADP + phosphate
- Succinate--CoA ligase [ADP-forming] subunit beta, mitochondrial (EC 6.2.1.5, 6.2.1.-, 6.2.1.9), 8 proteins: succinate + ATP + CoA = succinyl-CoA + ADP + phosphate; (S)-malate + ATP + CoA = (S)-malyl-CoA + ADP + phosphate
- Succinate--CoA ligase [ADP/GDP-forming] subunit alpha, mitochondrial (EC 6.2.1.4, 6.2.1.5, 6.2.1.-, 6.2.1.9), 6 proteins: succinate + ATP + CoA = succinyl-CoA + ADP + phosphate; GTP + succinate + CoA = succinyl-CoA + GDP + phosphate; (S)-malate + ATP + CoA = (S)-malyl-CoA + ADP + phosphate
- Succinate--CoA ligase [GDP-forming] subunit beta, mitochondrial (EC 6.2.1.4, 6.2.1.-), 5 proteins: GTP + succinate + CoA = succinyl-CoA + GDP + phosphate
- Succinate--CoA ligase [ADP-forming] subunit alpha, mitochondrial (EC 6.2.1.5), 4 proteins: succinate + ATP + CoA = succinyl-CoA + ADP + phosphate
- Succinate--CoA ligase [ADP-forming] subunit alpha-1, mitochondrial (EC 6.2.1.5), 3 proteins: succinate + ATP + CoA = succinyl-CoA + ADP + phosphate
- Succinate--CoA ligase [ADP-forming] subunit alpha-2, mitochondrial (EC 6.2.1.5), 3 proteins: succinate + ATP + CoA = succinyl-CoA + ADP + phosphate
- Succinate--CoA ligase [ADP/GDP-forming] subunit alpha, mitochondrial (EC 6.2.1.4, 6.2.1.5), 3 proteins: succinate + ATP + CoA = succinyl-CoA + ADP + phosphate; GTP + succinate + CoA = succinyl-CoA + GDP + phosphate
- Succinate--CoA ligase [GDP-forming] subunit beta, mitochondrial (EC 6.2.1.4), 2 proteins: GTP + succinate + CoA = succinyl-CoA + GDP + phosphate
- Succinate--CoA ligase [ADP-forming] subunit beta 1 (EC 6.2.1.5), 2 proteins: succinate + ATP + CoA = succinyl-CoA + ADP + phosphate; GTP + succinate + CoA = succinyl-CoA + GDP + phosphate
- Succinate--CoA ligase [ADP-forming] subunit beta 2 (EC 6.2.1.5), 2 proteins: succinate + ATP + CoA = succinyl-CoA + ADP + phosphate; GTP + succinate + CoA = succinyl-CoA + GDP + phosphate
- Succinate--CoA ligase [ADP-forming] subunit beta, hydrogenosomal (EC 6.2.1.5), 2 proteins: succinate + ATP + CoA = succinyl-CoA + ADP + phosphate
- Succinate--CoA ligase [ADP-forming] subunit alpha 1 (EC 6.2.1.5), 1 protein: succinate + ATP + CoA = succinyl-CoA + ADP + phosphate; GTP + succinate + CoA = succinyl-CoA + GDP + phosphate
- Succinate--CoA ligase [ADP-forming] subunit alpha 2 (EC 6.2.1.5), 1 protein: succinate + ATP + CoA = succinyl-CoA + ADP + phosphate; GTP + succinate + CoA = succinyl-CoA + GDP + phosphate
- Succinate--CoA ligase [ADP-forming] subunit alpha-3, mitochondrial (EC 6.2.1.5), 1 protein: GTP + succinate + CoA = succinyl-CoA + GDP + phosphate; succinate + ATP + CoA = succinyl-CoA + ADP + phosphate
- Succinate--CoA ligase [GDP-forming] subunit beta (EC 6.2.1.4), 1 protein: GTP + succinate + CoA = succinyl-CoA + GDP + phosphate; succinate + ATP + CoA = succinyl-CoA + ADP + phosphate
- Succinate--CoA ligase [GDP-forming] subunit alpha (EC 6.2.1.4), 1 protein: GTP + succinate + CoA = succinyl-CoA + GDP + phosphate; succinate + ATP + CoA = succinyl-CoA + ADP + phosphate

Sub-pathway: fumarate from succinate (bacterial route)
Step 1 of 1:
- Succinate dehydrogenase flavoprotein subunit (EC 1.3.5.1), 13 proteins: a quinone + succinate = fumarate + a quinol
- Succinate dehydrogenase iron-sulfur subunit (EC 1.3.5.1), 10 proteins: a quinone + succinate = fumarate + a quinol

Sub-pathway: fumarate from succinate (eukaryal route)
Step 1 of 1:
- Succinate dehydrogenase [ubiquinone] iron-sulfur subunit, mitochondrial (EC 1.3.5.1), 12 proteins: a quinone + succinate = fumarate + a quinol
- Succinate dehydrogenase [ubiquinone] flavoprotein subunit, mitochondrial (EC 1.3.5.1, 1.1.5.-), 11 proteins: a ubiquinone + succinate = a ubiquinol + fumarate; (R)-malate + a quinone = enol-oxaloacetate + a quinol; (S)-malate + a quinone = enol-oxaloacetate + a quinol
- Succinate dehydrogenase [ubiquinone] iron-sulfur subunit, mitochondrial (EC 1.3.5.1, 1.1.5.-), 9 proteins: a quinone + succinate = fumarate + a quinol; (R)-malate + a quinone = enol-oxaloacetate + a quinol; (S)-malate + a quinone = enol-oxaloacetate + a quinol
- Succinate dehydrogenase [ubiquinone] flavoprotein subunit, mitochondrial (EC 1.3.5.1), 5 proteins: a quinone + succinate = fumarate + a quinol
- Succinate dehydrogenase [ubiquinone] iron-sulfur subunit (EC 1.3.5.1), 4 proteins: a quinone + succinate = fumarate + a quinol
- Succinate dehydrogenase [ubiquinone] flavoprotein subunit 2, mitochondrial (EC 1.3.5.1), 3 proteins: a quinone + succinate = fumarate + a quinol
- Succinate dehydrogenase [ubiquinone] iron-sulfur subunit 1, mitochondrial (EC 1.3.5.1), 2 proteins: a quinone + succinate = fumarate + a quinol
- Succinate dehydrogenase [ubiquinone] iron-sulfur subunit 2, mitochondrial (EC 1.3.5.1), 2 proteins: a quinone + succinate = fumarate + a quinol
- Succinate dehydrogenase [ubiquinone] flavoprotein subunit 1, mitochondrial (EC 1.3.5.1), 1 protein: a quinone + succinate = fumarate + a quinol
- Succinate dehydrogenase [ubiquinone] iron-sulfur subunit 3, mitochondrial (EC 1.3.5.1), 1 protein: a quinone + succinate = fumarate + a quinol
- Probable succinate dehydrogenase [ubiquinone] flavoprotein subunit, mitochondrial (EC 1.3.5.1), 1 protein: a quinone + succinate = fumarate + a quinol
- Succinate dehydrogenase [ubiquinone] flavoprotein subunit A, mitochondrial (EC 1.3.5.1, 1.1.5.-), 1 protein: a ubiquinone + succinate = a ubiquinol + fumarate; (R)-malate + a quinone = enol-oxaloacetate + a quinol; (S)-malate + a quinone = enol-oxaloacetate + a quinol
- Succinate dehydrogenase [ubiquinone] flavoprotein subunit B, mitochondrial (EC 1.3.5.1, 1.1.5.-), 1 protein: a ubiquinone + succinate = a ubiquinol + fumarate; (R)-malate + a quinone = enol-oxaloacetate + a quinol; (S)-malate + a quinone = enol-oxaloacetate + a quinol
- Succinate dehydrogenase [ubiquinone] cytochrome b large subunit, mitochondrial, 1 protein
- Succinate dehydrogenase [ubiquinone] cytochrome b small subunit 2, 1 protein

Sub-pathway: (S)-malate from fumarate
Step 1 of 1:
- Fumarate hydratase class II (EC 4.2.1.2), 84 proteins: (S)-malate = fumarate + H2O
- Fumarate hydratase, mitochondrial (EC 4.2.1.2), 10 proteins: (S)-malate = fumarate + H2O
- Fumarate hydratase class I, aerobic (EC 4.2.1.2, 5.3.2.2), 4 proteins: (S)-malate = fumarate + H2O; oxaloacetate = enol-oxaloacetate
- Fumarate hydratase class II 1 (EC 4.2.1.2), 2 proteins: (S)-malate = fumarate + H2O
- Fumarate hydratase class II 2 (EC 4.2.1.2), 2 proteins: (S)-malate = fumarate + H2O
- Fumarate hydratase 1, mitochondrial (EC 4.2.1.2), 2 proteins: (S)-malate = fumarate + H2O
- Probable fumarate hydratase, mitochondrial (EC 4.2.1.2), 1 protein: (S)-malate = fumarate + H2O
- Putative fumarate hydratase class I (EC 4.2.1.2), 1 protein: (S)-malate = fumarate + H2O

Sub-pathway: oxaloacetate from (S)-malate (quinone route)
Step 1 of 1:
- Probable malate:quinone oxidoreductase (EC 1.1.5.4), 154 proteins: (S)-malate + a quinone = a quinol + oxaloacetate
- Probable malate:quinone oxidoreductase 1 (EC 1.1.5.4), 10 proteins: (S)-malate + a quinone = a quinol + oxaloacetate
- Probable malate:quinone oxidoreductase 2 (EC 1.1.5.4), 10 proteins: (S)-malate + a quinone = a quinol + oxaloacetate
- Malate:quinone oxidoreductase (EC 1.1.5.4), 5 proteins: (S)-malate + a quinone = a quinol + oxaloacetate
- Probable malate:quinone oxidoreductase 3 (EC 1.1.5.4), 3 proteins: (S)-malate + a quinone = a quinol + oxaloacetate
- Probable malate:quinone oxidoreductase 4 (EC 1.1.5.4), 2 proteins: (S)-malate + a quinone = a quinol + oxaloacetate

Sub-pathway: isocitrate from oxaloacetate
Step 1 of 2:
- Citrate synthase (EC 2.3.3.16), 52 proteins: oxaloacetate + acetyl-CoA + H2O = citrate + CoA + H(+)
- Citrate synthase, mitochondrial (EC 2.3.3.1), 20 proteins: oxaloacetate + acetyl-CoA + H2O = citrate + CoA + H(+)
- Citrate synthase, mitochondrial (EC 2.3.3.16), 10 proteins: oxaloacetate + acetyl-CoA + H2O = citrate + CoA + H(+)
- Probable citrate synthase, mitochondrial (EC 2.3.3.16), 8 proteins: oxaloacetate + acetyl-CoA + H2O = citrate + CoA + H(+)
- 2-methylcitrate synthase (EC 2.3.3.5, 2.3.3.16), 7 proteins: propanoyl-CoA + oxaloacetate + H2O = (2S,3S)-2-methylcitrate + CoA + H(+); oxaloacetate + acetyl-CoA + H2O = citrate + CoA + H(+)
- Citrate synthase 1 (EC 2.3.3.16), 3 proteins: oxaloacetate + acetyl-CoA + H2O = citrate + CoA + H(+)
- Putative citrate synthase 2 (EC 2.3.3.16), 3 proteins: oxaloacetate + acetyl-CoA + H2O = citrate + CoA + H(+)
- 2-methylcitrate dehydratase (EC 4.2.1.79, 4.2.1.3), 2 proteins: (2S,3S)-2-methylcitrate = 2-methyl-cis-aconitate + H2O; citrate = D-threo-isocitrate
- Citrate synthase, peroxisomal (EC 2.3.3.16), 2 proteins: oxaloacetate + acetyl-CoA + H2O = citrate + CoA + H(+)
- Citrate synthase 2 (EC 2.3.3.16), 1 protein: oxaloacetate + acetyl-CoA + H2O = citrate + CoA + H(+)
- Citrate/2-methylcitrate synthase (EC 2.3.3.-, 2.3.3.16), 1 protein: propanoyl-CoA + oxaloacetate + H2O = 2-methylcitrate + CoA + H(+); oxaloacetate + acetyl-CoA + H2O = citrate + CoA + H(+)
- 2-methylcitrate synthase 2 (EC 2.3.3.5, 2.3.3.16), 1 protein: propanoyl-CoA + oxaloacetate + H2O = (2S,3S)-2-methylcitrate + CoA + H(+); oxaloacetate + acetyl-CoA + H2O = citrate + CoA + H(+)
- 2-methylcitrate dehydratase 2 (EC 4.2.1.79, 4.2.1.3), 1 protein: (2S,3S)-2-methylcitrate = 2-methyl-cis-aconitate + H2O; citrate = D-threo-isocitrate
- Citrate synthase 1, peroxisomal (EC 2.3.3.16), 1 protein: oxaloacetate + acetyl-CoA + H2O = citrate + CoA + H(+)
- Citrate synthase 2, peroxisomal (EC 2.3.3.16), 1 protein: oxaloacetate + acetyl-CoA + H2O = citrate + CoA + H(+)
- Citrate synthase 3, peroxisomal (EC 2.3.3.16), 1 protein: oxaloacetate + acetyl-CoA + H2O = citrate + CoA + H(+)
- Citrate synthase 4, mitochondrial (EC 2.3.3.16), 1 protein: oxaloacetate + acetyl-CoA + H2O = citrate + CoA + H(+)
- Citrate synthase 5, mitochondrial (EC 2.3.3.16), 1 protein: oxaloacetate + acetyl-CoA + H2O = citrate + CoA + H(+)
- Citrate synthase 3, mitochondrial (EC 2.3.3.1), 1 protein: oxaloacetate + acetyl-CoA + H2O = citrate + CoA + H(+)
- Probable citrate synthase 1, mitochondrial (EC 2.3.3.16), 1 protein: oxaloacetate + acetyl-CoA + H2O = citrate + CoA + H(+)
- Probable citrate synthase 2, mitochondrial (EC 2.3.3.16), 1 protein: oxaloacetate + acetyl-CoA + H2O = citrate + CoA + H(+)
- Citrate synthase, chromosomal (EC 2.3.3.16), 1 protein: oxaloacetate + acetyl-CoA + H2O = citrate + CoA + H(+)
- Citrate synthase, plasmid (EC 2.3.3.16), 1 protein: oxaloacetate + acetyl-CoA + H2O = citrate + CoA + H(+)
Step 2 of 2:
- Aconitate hydratase A (EC 4.2.1.3, 4.2.1.99), 29 proteins: citrate = D-threo-isocitrate; (2S,3R)-3-hydroxybutane-1,2,3-tricarboxylate = 2-methyl-cis-aconitate + H2O
- Aconitate hydratase, mitochondrial (EC 4.2.1.3), 10 proteins: citrate = D-threo-isocitrate; citrate = cis-aconitate + H2O; cis-aconitate + H2O = D-threo-isocitrate
- Aconitate hydratase B (EC 4.2.1.3, 4.2.1.99), 6 proteins: citrate = D-threo-isocitrate; (2S,3R)-3-hydroxybutane-1,2,3-tricarboxylate = 2-methyl-cis-aconitate + H2O
- 2-methylcitrate dehydratase (EC 4.2.1.79, 4.2.1.3), 5 proteins: (2S,3S)-2-methylcitrate = 2-methyl-cis-aconitate + H2O; citrate = D-threo-isocitrate
- Aconitate hydratase, mitochondrial (EC 4.2.1.3, 4.2.1.-), 2 proteins: citrate = D-threo-isocitrate; (2R)-homocitrate = cis-homoaconitate + H2O
- Aconitate hydratase A (EC 4.2.1.3), 2 proteins: citrate = D-threo-isocitrate
- Probable aconitate hydratase, mitochondrial (EC 4.2.1.3), 2 proteins: citrate = D-threo-isocitrate
- Aconitate hydratase A (EC 4.2.1.3, 4.2.1.-), 1 protein: citrate = D-threo-isocitrate; 3-hydroxybutane-1,2,3-tricarboxylate = 2-methyl-cis-aconitate + H2O
- Aconitate hydratase 1 (EC 4.2.1.3), 1 protein: citrate = D-threo-isocitrate
- Aconitate hydratase 2, mitochondrial (EC 4.2.1.3), 1 protein: citrate = D-threo-isocitrate
- Aconitate hydratase 3, mitochondrial (EC 4.2.1.3), 1 protein: citrate = D-threo-isocitrate

Pathway: tricarboxylic acid cycle (carbohydrate metabolism).
